MNXR166649: reaction in the MetaNetX namespace

Reaction: 2 oxidized [2Fe-2S]-[ferredoxin] + all-trans-zeaxanthin + H2O = 2 reduced [2Fe-2S]-[ferredoxin] + beta-cryptoxanthin + O2
Not balanced or not checked.
Compounds:
- oxidized [2Fe-2S]-[ferredoxin] (MNXM1089881; rheaG:10000)
- all-trans-zeaxanthin (MNXM1364630; chebi:27547), C40H56O2, charge 0, SMILES CC1=C(/C=C/C(C)=C/C=C/C(C)=C/C=C/C=C(C)/C=C/C=C(C)/C=C/C2=C(C)C[C@@H](O)CC2(C)C)C(C)(C)C[C@H](O)C1
- H2O (WATER; mnx:WATER), H2O, charge 0, SMILES [H]O[H]
- reduced [2Fe-2S]-[ferredoxin] (MNXM1089882; rheaG:10001)
- beta-cryptoxanthin (MNXM729605; chebi:10362), C40H56O, charge 0, SMILES CC1=C(/C=C/C(C)=C/C=C/C(C)=C/C=C/C=C(C)/C=C/C=C(C)/C=C/C2=C(C)C[C@@H](O)CC2(C)C)C(C)(C)CCC1
- O2 (MNXM735438; chebi:15379), O2, charge 0, SMILES O=O

The same reaction in each source database:
- Rhea 30327: beta-cryptoxanthin + 2 reduced [2Fe-2S]-[ferredoxin] + O2 + 2 H(+) = all-trans-zeaxanthin + 2 oxidized [2Fe-2S]-[ferredoxin] + H2O
